Sco-GEM: indole-3-acetate biosynthesis II
Organism: Streptomyces coelicolor A3(2)
1 reaction and 1 gene.
The model file names no subsystems; reactions are grouped by the subsystem or pathway that their identifiers have in BiGG, VMH, KEGG or MetaCyc, so a group may be only a fragment of its pathway.

- H+ + (indol-3-yl)pyruvate + NADPH + O2 → CO2 + H2O + indole-3-acetate + NADP+ in the cytoplasm. indole-3-pyruvate monooxygenase (EC 1.14.13.168), encoded by G_SCO4416 [SCO4416].